# phenylacetyl-Ala,DTrp-phenthylamide
Type: synthetic organic

Targets:
BB3 receptor [Brs3] (agonist, full agonist; pEC50 7.0; rat; PMID 19580790)
BB3 receptor [Brs3] (agonist, full agonist; pEC50 7.5; mouse; PMID 19580790)
BB3 receptor [BRS3] (agonist, full agonist; pEC50 7.8-8.9; human; PMID 12212809, 19580790)
BB3 receptor [BRS3] (agonist, full agonist; pIC50 5.0-5.5; human; PMID 20438784)